Organism: Klebsiella variicola (strain 342) (Klebsiella pneumoniae)

Sub-pathway: (R)-pantoate from 3-methyl-2-oxobutanoate
Step 1 of 2: 3-methyl-2-oxobutanoate hydroxymethyltransferase, gene panB (KPK_4595), UniProt B5Y1P5, EC 2.1.2.11
  (6R)-5,10-methylene-5,6,7,8-tetrahydrofolate + 3-methyl-2-oxobutanoate + H2O = 2-dehydropantoate + (6S)-5,6,7,8-tetrahydrofolate [RHEA:11824]
  Cofactors: Mg(2+)
  Location: Cytoplasm
  Function: Catalyzes the reversible reaction in which hydroxymethyl group from 5,10-methylenetetrahydrofolate is transferred onto alpha-ketoisovalerate to form ketopantoate.
  Evidence for the pathway: by sequence model

Sub-pathway: (R)-pantothenate from (R)-pantoate and beta-alanine
Step 1 of 1: Pantothenate synthetase, gene panC (KPK_4596), UniProt B5Y1P6, EC 6.3.2.1
  (R)-pantoate + beta-alanine + ATP = (R)-pantothenate + AMP + diphosphate + H(+) [RHEA:10912]
  Location: Cytoplasm
  Evidence for the pathway: by sequence model

Pathway: (R)-pantothenate biosynthesis (cofactor biosynthesis) in Klebsiella variicola (strain 342) (Klebsiella pneumoniae).
